hoxa13b (ZFIN:ZDB-GENE-980526-365)
Organism: Danio rerio
Type: Gene Ontology causal activity model

Annotated activities:
- hoxa13b has DNA-binding transcription factor activity, RNA polymerase II-specific [direct assay: PMID 19222565]
- hoxa13b acts causally upstream of or within negative regulation of transcription by RNA polymerase II [direct assay: PMID 19222565]